MNXR123413: ATP:formate 2'-oxidoreductase

Reaction: CO2 (MNXM13) + dATP (MNXM286) + H2O (WATER) = H(+) (MNXM1) + formate (MNXM39) + ATP (MNXM3)
Mass and charge balanced.
Compounds:
- CO2 (MNXM13; chebi:16526), CO2, charge 0, SMILES O=C=O
- dATP (MNXM286; chebi:61404), C10H12N5O12P3, charge -4, SMILES NC1=NC=NC2=C1N=CN2[C@H]1C[C@H](O)[C@@H](COP(=O)([O-])OP(=O)([O-])OP(=O)([O-])[O-])O1
- H2O (WATER; mnx:WATER), H2O, charge 0, SMILES [H]O[H]
- H(+) (MNXM1; mnx:PROTON), H, charge 1, SMILES [H+]
- formate (MNXM39; chebi:15740), CHO2, charge -1, SMILES [H]C(=O)[O-]
- ATP (MNXM3; chebi:30616), C10H12N5O13P3, charge -4, SMILES NC1=NC=NC2=C1N=CN2[C@@H]1O[C@H](COP(=O)([O-])OP(=O)([O-])OP(=O)([O-])[O-])[C@@H](O)[C@H]1O
EC numbers: 1.1.98.6 (ribonucleoside-triphosphate reductase (formate))

The same reaction in each source database:
- KEGG R11634 (ATP:formate 2'-oxidoreductase): ATP + Formate <=> dATP + CO2 + H2O
- MetaCyc RXN0-745: formate + ATP + H+ => CO2 + dATP + H2O
- Rhea 51616: formate + ATP + H(+) = dATP + CO2 + H2O
